Pathway figure: Identification of PTPN12 Phosphatase as a Novel Negative Regulator of Hippo Pathway Effectors YAP/TAZ in Breast Cancer
Paper: Identification of PTPN12 Phosphatase as a Novel Negative Regulator of Hippo Pathway Effectors YAP/TAZ in Breast Cancer. Sahar Sarmasti Emami, et al. Int J Mol Sci. 2024 Apr;25(7):4064. PMC11012486, F1
Automatic matches of the figure's words to Homo sapiens gene names (unchecked): WWP1, ITCH, AMOT, AXL, FAT4, MST1, LATS1, LATS2, PTPN14, PTPN21, RHO, LPA

Caption: The mammalian Hippo pathway and its regulators. LPA, lysophosphatidic acid; GPCR, G protein-coupled receptor; ECM, extracellular matrix.
